Inner membrane protein YphA (yphA, b2543, UniProt P0AD47)

Organism: Escherichia coli K-12 MG1655
General function: plasma membrane

Gene Ontology
Function: integral component of membrane; plasma membrane